MEX3B
Type: protein
Organism: Homo sapiens
Identifier: Q6ZN04
Protein name: RNA-binding protein MEX3B

Curated causal relations that act on it:
HOTAIR (non-coding RNA) up-regulates the activity of MEX3B by binding.
  Evidence (PMID 24326307; Homo sapiens, HeLa cell): HOTAIR associates with E3 ubiquitin ligases bearing RNA-binding domains, Dzip3 and Mex3b, as well as with their respective ubiquitination substrates, Ataxin-1 and Snurportin-1. In this manner, HOTAIR facilitates the ubiquitination of Ataxin-1 by Dzip3 and Snurportin-1 by Mex3b in cells and in vitro, and accelerates their degradation.

Ub:E2 (complex: E2 conjugating enzyme, Ubiquitin) up-regulates the activity of MEX3B by ubiquitination.
  Evidence (PMID 34199813; Homo sapiens): The ubiquitination process is mediated sequentially by three classes of enzymes consisting of a Ub-activating enzyme E1, a Ub-conjugating enzyme E2, and a Ub ligase E3. Ub is first activated by E1 in an adenosine 5′-triphosphate (ATP)-dependent manner t